Text mining of the figure suggests these Homo sapiens genes: EIF2AK2, EIF2A

Caption: γ-34.5 deletion enhances safety and tumor-specificity of OHSV-IL12. (A) Healthy cells have inherent anti-viral defense mechanisms, such as protein kinase R (PKR). PKR phosphorylates translation initiation factor eIF2α, which shuts down synthesis of foreign proteins or viral antigens. (B) OHSV with an intact γ-34.5 overturns anti-viral defense in healthy cells through γ-34.5-mediated dephosphorylation of eIF2α and helps in viral protein synthesis/viral replication in healthy cells, leading to development of disease. (C) γ-34.5 deletion results in no eIF2α dephosphorylation in normal or healthy cells, and thereby, no protein synthesis and viral replication. (D) Cancer cells usually have defective PKR-eIF2α pathway, thus no inhibition of foreign protein synthesis. Therefore, γ-34.5-deleted OHSV can freely replicate in cancer cells.
Paper: Oncolytic Virus Encoding a Master Pro-Inflammatory Cytokine Interleukin 12 in Cancer Immunotherapy. Hong-My Nguyen, et al. Cells. 2020 Feb;9(2):400. PMC7072539, Figure 4
Pathway figure: Gamma-34.5 deletion enhances safety and tumor-specificity of OHSV-IL12
